Organism: Campylobacter jejuni subsp. jejuni serotype O:23/36 (strain 81-176)

Sub-pathway: (R)-pantoate from 3-methyl-2-oxobutanoate
Step 1 of 2: 3-methyl-2-oxobutanoate hydroxymethyltransferase, gene panB (CJJ81176_0321), UniProt Q29W37, EC 2.1.2.11
  (6R)-5,10-methylene-5,6,7,8-tetrahydrofolate + 3-methyl-2-oxobutanoate + H2O = 2-dehydropantoate + (6S)-5,6,7,8-tetrahydrofolate [RHEA:11824]
  Cofactors: Mg(2+)
  Location: Cytoplasm
  Evidence for the pathway: by sequence model

Sub-pathway: beta-alanine from L-aspartate
Step 1 of 1: Aspartate 1-decarboxylase, gene panD (CJJ81176_0319), UniProt Q29W39, EC 4.1.1.11
  L-aspartate + H(+) = beta-alanine + CO2 [RHEA:19497]
  Cofactors: pyruvate
  Location: Cytoplasm
  Evidence for the pathway: by sequence model

Sub-pathway: (R)-pantothenate from (R)-pantoate and beta-alanine
Step 1 of 1: Pantothenate synthetase, gene panC (CJJ81176_0320), UniProt A1VY17, EC 6.3.2.1
  (R)-pantoate + beta-alanine + ATP = (R)-pantothenate + AMP + diphosphate + H(+) [RHEA:10912]
  Location: Cytoplasm
  Function: Catalyzes the condensation of pantoate with beta-alanine in an ATP-dependent reaction via a pantoyl-adenylate intermediate.
  Evidence for the pathway: by sequence model

Pathway: (R)-pantothenate biosynthesis (cofactor biosynthesis) in Campylobacter jejuni subsp. jejuni serotype O:23/36 (strain 81-176).
